Level of organisation: Organ
Organ: liver
Component: process Decreased liver function (HP:0001410), action decreased
Upstream events: Production, Critical Metabolites (CGA 330050 and CGA 265307)
Downstream events: Inhibition, Inducible Nitric Oxide Synthase by Metabolite CGA 265307

Name: Induction, Liver “Dysfunctional” Changes by CGA 330050
Key event 164, AOP-Wiki

Part of:
- Inhibition of iNOS, hepatotoxicity, and regenerative proliferation leading to liver tumors (AOP 32, as key event)